Possible Homo sapiens genes, matched automatically to the figure's text: TH, APC, CD4

Caption: The regulatory pathway of T lymphocytes. Th cell, helper T cell; Tc cell, cytotoxic T cell, TCR, T cell antigen receptor; APC, antigen-presenting cells
Paper: Potential role of chimeric genes in pathway-related gene co-expression modules. Piaopiao Li, et al. World J Surg Oncol. 2021;19:149. PMC8117532, F6
Pathway figure: Role of chimeric genes in pathway-related gene co-expression modules
